XMP biosynthesis via de novo pathway in Mus musculus (Mouse)

Class: Purine metabolism

Sub-pathway: XMP from IMP
Step 1 of 1: Inosine-5'-monophosphate dehydrogenase 1, gene Impdh1, UniProt P50096, EC 1.1.1.205
  IMP + NAD(+) + H2O = XMP + NADH + H(+) [RHEA:11708]
  Cofactors: K(+)
  Regulation: Mycophenolic acid (MPA) is a non-competitive inhibitor that prevents formation of the closed enzyme conformation by binding to the same site as the amobile flap. In contrast, mizoribine monophosphate (MZP) is a competitive inhibitor that induces the closed conformation. MPA is a potent inhibitor of mammalian IMPDHs but a poor inhibitor of the bacterial enzymes. MZP is a more potent inhibitor of bacterial IMPDH.
  Location: Cytoplasm. Nucleus
  Evidence for the pathway: by sequence model
Step 1 of 1: Inosine-5'-monophosphate dehydrogenase 2, gene Impdh2, UniProt P24547, EC 1.1.1.205
  IMP + NAD(+) + H2O = XMP + NADH + H(+) [RHEA:11708]
  Cofactors: K(+)
  Regulation: Mycophenolic acid (MPA) is a non-competitive inhibitor that prevents formation of the closed enzyme conformation by binding to the same site as the amobile flap. In contrast, mizoribine monophosphate (MZP) is a competitive inhibitor that induces the closed conformation. MPA is a potent inhibitor of mammalian IMPDHs but a poor inhibitor of the bacterial enzymes. MZP is a more potent inhibitor of bacterial IMPDH.
  Location: Cytoplasm. Nucleus. Cytoplasm, cytosol
  Evidence for the pathway: by similarity
